Polyomaviridae major capsid protein VP1
KEGG ortholog K19248
Symbol: VP1

[Functional classification]
- KEGG Orthology (KO) > Brite Hierarchies > Viral protein families > Viral proteins
- Viral proteins > dsDNA viruses > JC polyomavirus
- Virus entry [br03220.html] > Viral entry protein - non-protein receptor interactions

[References]
- Frisque RJ et al. Human polyomavirus JC virus genome. J Virol 51:458-69 (1984) PMID:6086957
- Shishido-Hara Y et al. Major and minor capsid proteins of human polyomavirus JC cooperatively accumulate to nuclear domain 10 for assembly into virions. J Virol 78:9890-903 (2004) doi:10.1128/JVI.78.18.9890-9903.2004
